hsa-miR-6826-3p
Homo sapiens, miRTarBase

Content: experimentally tested microRNA to target interactions; genes are those of the organism named

Weak evidence from HITS-CLIP, PMID 19536157 (29):
UNC13A, RSL24D1, KCNJ10, ANP32A, ZNF24, CHD4, GPR26, DPY19L4, THRA, LLPH, WDR76, PPP1R3F, STK35, UTP4, SACK1F, MAP3K2, GDF6, UBD, TENM4, KLHL5, LHX5, FAM107A, ZHX3, ASGR1, NCS1,
CACNB1, TXNL1, ASPA, ZNF35

Weak evidence from HITS-CLIP, PMID 23313552 (4):
BTG1 C20orf144 MAST3 WAC

Weak evidence from HITS-CLIP, PMID 23824327 (78):
ABL2, ACTN2, ATP1A2, BLOC1S5, C2orf15, CABP4, CD44, CLIC5, CTNNA3, CYBB, DCAF5, DDR2, EFCAB14, EID2, EPX, ERBB3, FAM9B, FBXL18, FCHSD1, GAPDHP44, GBX2, GCC1, GPHA2, GPR55, GRID1,
HOXB6, KCNMB4, KDM7A, KLF8, LPCAT3, MDFI, MLF2, MMAB, MYO10, NDNF, NDUFAF6, NFE2L1, NIPA1, NOTCH2NLA, NUMBL, PADI2, PAN2, PANK3, PELO, PIGP, PRR15L, RANBP2, RBMXL1, RCBTB1, RRM2,
SETD5, SH2B3, SHB, SHISA6, SIX6, SMIM18, STARD3NL, SYT2, SYT7, TBX2, TGFB2, THBS2, TMEM45B, TNFAIP3, TPD52L3, TRAFD1, TRIM44, TRIM63, UBE2J1, UBXN7, UNC13D, URM1, VDR, YIPF6, ZBTB40,
ZFP1, ZNF286A, ZNF85

Weak evidence from HITS-CLIP, PMID 28735896 (1):
NKX6-3

Weak evidence from PAR-CLIP, PMID 20371350 (7):
AAK1 ABI2 BBS10 HSP90AA1 HUWE1 LBR PDCD4

Weak evidence from PAR-CLIP, PMID 21572407 (2):
DCAF7, ITM2C

Weak evidence from PAR-CLIP, PMID 22012620 (13):
ADRB1 ANKRD65 CNBP GPR176 KDM3B LINC03122 NETO1 OLAH TNFRSF10D UBA6 UMPS ZBTB37 ZNF704

Weak evidence from PAR-CLIP, PMID 22100165 (2):
PNKD HOXA1

Weak evidence from PAR-CLIP, PMID 22291592 (1):
TPT1

Weak evidence from PAR-CLIP, PMID 23446348 (8):
- TMEM151B (transmembrane protein 151B)
- BRIX1 (biogenesis of ribosomes BRX1)
- UBE2K (ubiquitin conjugating enzyme E2 K)
- RDX (radixin)
- GIGYF1 (GRB10 interacting GYF protein 1)
- MIDN (midnolin)
- MFN2 (mitofusin 2)
- NSFL1C (NSFL1 cofactor)

Weak evidence from PAR-CLIP, PMID 23592263 (4):
CELF1, HSPA8, P3H1, TGFBR1

Weak evidence from PAR-CLIP, PMID 26701625 (6):
POTEG POTEM SEPTIN9 QTMAN DOHH TXNRD3

Weak evidence from PAR-CLIP, PMID 27292025 (1):
CADPS2
